KIR2DS1 (Homo sapiens): relations recorded in Comparative Toxicogenomics Database
This database curates links between chemicals and genes. Its gene-to-gene pairs are inferred by rule, often only because both genes are linked to the same chemical, so the cited papers may not show a direct effect.

KIR2DS1 is affected by Arsenic [PMID 18414638]; CGP 52608 [PMID 28238834]; progesterone [PMID 17404688].
KIR2DS1 is in a complex with RORA.